Fenfluramine
Canis lupus familiaris, Comparative Toxicogenomics Database, MeSH D005277

Fenfluramine results in increased activity of protein:
- EDN1 (PMID 9918753)
